MNXR160145: Octanoyl-[acp]:sulfur sulfurtransferase

Reaction: Lipoyl-[acp] (MNXM1093279) + 2 5'-deoxyadenosine (MNXM1103313) + 2 L-alanine (MNXM1105732) + 2 an oxidized ferredoxin [iron-sulfur] cluster (MNXM178) + 2 L-methionine (MNXM738804) = 2 S-adenosyl-L-methionine (MNXM1363767) + 2 a reduced ferredoxin [iron-sulfur] cluster (MNXM169) + 2 L-cysteine (MNXM738068) + Octanoyl-ACP (n-C8:0ACP) (MNXM90185)
Not balanced or not checked.
Compounds:
- Lipoyl-[acp] (MNXM1093279; biggM:lipACP)
- 5'-deoxyadenosine (MNXM1103313; chebi:17319), C10H13N5O3, charge 0, SMILES C[C@H]1O[C@@H](N2C=NC3=C2N=CN=C3N)[C@H](O)[C@@H]1O
- L-alanine (MNXM1105732; chebi:57972), C3H7NO2, charge 0, SMILES C[C@H]([NH3+])C(=O)[O-]
- an oxidized ferredoxin [iron-sulfur] cluster (MNXM178; metacycM:Oxidized-ferredoxins), Fe2S2*8, charge 2, SMILES [*][*][Fe+3]1([*][*])[S-2][Fe+3]([*][*])([*][*])[S-2]1
- L-methionine (MNXM738804; chebi:57844), C5H11NO2S, charge 0, SMILES CSCC[C@H]([NH3+])C(=O)[O-]
- S-adenosyl-L-methionine (MNXM1363767; chebi:59789), C15H23N6O5S, charge 1, SMILES C[S+](CC[C@H]([NH3+])C(=O)[O-])C[C@H]1O[C@@H](N2C=NC3=C2N=CN=C3N)[C@H](O)[C@@H]1O
- a reduced ferredoxin [iron-sulfur] cluster (MNXM169; metacycM:Reduced-ferredoxins), Fe2S2*8, charge 1, SMILES [*][*][Fe+2]1([*][*])[S-2][Fe+3]([*][*])([*][*])[S-2]1
- L-cysteine (MNXM738068; chebi:35235), C3H7NO2S, charge 0, SMILES [NH3+][C@@H](CS)C(=O)[O-]
- Octanoyl-ACP (n-C8:0ACP) (MNXM90185; biggM:ocACP), C19H35N2O8PS*, charge -1, SMILES [*]OP(=O)([O-])OCC(C)(C)C(O)C(=O)NCCC(=O)NCCSC(=O)CCCCCCC

The same reaction in each source database:
- BiGG OCACPSST_m (Octanoyl-[acp]:sulfur sulfurtransferase): 2 L-Alanine + 2 L-Methionine + 2 Oxidized ferredoxin + Lipoyl-[acp] + 2 5'-Deoxyadenosine = 2 S-Adenosyl-L-methionine + Octanoyl-ACP (n-C8:0ACP) + 2 L-Cysteine + 2 Reduced ferredoxin
